Organism: Mycobacterium ulcerans (strain Agy99)

Sub-pathway: isopentenyl diphosphate from 1-deoxy-D-xylulose 5-phosphate
Step 1 of 6: 1-deoxy-D-xylulose 5-phosphate reductoisomerase, gene dxr (MUL_2085), UniProt A0PQ95, EC 1.1.1.267
  1-deoxy-D-xylulose 5-phosphate + NADPH + H(+) => 2-C-methyl-D-erythritol 4-phosphate + NADP(+) [RHEA:13717]
  Cofactors: Mg(2+), Mn(2+)
  Function: Catalyzes the NADPH-dependent rearrangement and reduction of 1-deoxy-D-xylulose-5-phosphate (DXP) to 2-C-methyl-D-erythritol 4-phosphate (MEP).
  Evidence for the pathway: by sequence model
Step 2 of 6: 2-C-methyl-D-erythritol 4-phosphate cytidylyltransferase, gene ispD (MUL_4158), UniProt A0PV29, EC 2.7.7.60
  2-C-methyl-D-erythritol 4-phosphate + CTP + H(+) = 4-CDP-2-C-methyl-D-erythritol + diphosphate [RHEA:13429]
  Function: Catalyzes the formation of 4-diphosphocytidyl-2-C-methyl-D-erythritol from CTP and 2-C-methyl-D-erythritol 4-phosphate (MEP).
  Evidence for the pathway: by sequence model
Step 3 of 6: 4-diphosphocytidyl-2-C-methyl-D-erythritol kinase, gene ispE (MUL_4649), UniProt A0PW69, EC 2.7.1.148
  4-CDP-2-C-methyl-D-erythritol + ATP = 4-CDP-2-C-methyl-D-erythritol 2-phosphate + ADP + H(+) [RHEA:18437]
  Evidence for the pathway: by sequence model
Step 6 of 6: 4-hydroxy-3-methylbut-2-enyl diphosphate reductase, gene ispH (MUL_0168), UniProt A0PKQ3, EC 1.17.7.4
  isopentenyl diphosphate + 2 oxidized [2Fe-2S]-[ferredoxin] + H2O = (2E)-4-hydroxy-3-methylbut-2-enyl diphosphate + 2 reduced [2Fe-2S]-[ferredoxin] + 2 H(+) [RHEA:24488]
  dimethylallyl diphosphate + 2 oxidized [2Fe-2S]-[ferredoxin] + H2O = (2E)-4-hydroxy-3-methylbut-2-enyl diphosphate + 2 reduced [2Fe-2S]-[ferredoxin] + 2 H(+) [RHEA:24825]
  Cofactors: [4Fe-4S] cluster
  Function: Catalyzes the conversion of 1-hydroxy-2-methyl-2-(E)-butenyl 4-diphosphate (HMBPP) into a mixture of isopentenyl diphosphate (IPP) and dimethylallyl diphosphate (DMAPP). Acts in the terminal step of the DOXP/MEP pathway for isoprenoid precursor biosynthesis.
  Evidence for the pathway: by sequence model

Pathway: isopentenyl diphosphate biosynthesis via DXP pathway (isoprenoid biosynthesis) in Mycobacterium ulcerans (strain Agy99).
